Estrogens, Conjugated (USP)
Macaca fascicularis, Comparative Toxicogenomics Database, MeSH D004966

Interactions in context:
- [Estrogens, Conjugated (USP) co-treated with Medroxyprogesterone Acetate] results in decreased expression of CASP3 protein (PMID 16021059)
- [Estrogens, Conjugated (USP) co-treated with Medroxyprogesterone Acetate] results in increased expression of PGR protein (PMID 21411722)
- [Estrogens, Conjugated (USP) co-treated with Medroxyprogesterone Acetate] results in decreased expression of TP53 protein (PMID 16021059)
